FMN regulon
Azotobacter vinelandii AvOP, RegPrecise 3

Biological process: Riboflavin biosynthesis
Effector: Flavin mononucleotide
Regulator family: RF00050
Regulog: FMN - Pseudomonadaceae
Regulator type: RNA regulatory element
Size: 3 genes in 1 operons
Method: comparative genomics reconstruction; positions are relative to the first gene's start codon

Regulated operons:
- ribE2-ribBA-ribH. Element: GACGTTCTCAGGGCG... at -273 (score 97.1). Genes: ribE2 (Avin_06730): Riboflavin synthase alpha chain (EC 2.5.1.9); ribBA (Avin_06740): 3,4-dihydroxy-2-butanone 4-phosphate synthase / GTP cyclohydrolase II (EC 3.5.4.25); ribH (Avin_06750): 6,7-dimethyl-8-ribityllumazine synthase (EC 2.5.1.9).
